Relations of Homo sapiens SGPL1 in HumanCyc, through Pathway Commons
These relations were computed from reaction records, so a cited paper may support only one of the underlying steps.

SGPL1 catalyses a step that follows the step catalysed by SPHK1; SPHK2.
SGPL1 catalyses a step that precedes the step catalysed by PCYT2 [PMID 9083101, 11018465, 18558101, 18583706, 30090628, 30635364]; PHOSPHO1 [PMID 11018465, 15175005, 18558101, 30090628, 30635364].
SGPL1 controls consumption of sphinganine 1-phosphate(1-) [PMID 11018465, 14570870, 18558101, 30090628, 30635364].
SGPL1 controls production of O-phosphonatoethanaminium(1-) [PMID 11018465, 14570870]; hexadecanal [PMID 11018465, 14570870, 18558101, 30090628, 30635364].